MNXR183030: reaction in the MetaNetX namespace

Reaction: UDP (MNXM1102128) + Galactosylgloboside (MNXM736133) = a globoside Gb4Cer (d18:1(4E)) (MNXM1104521) + UDP-alpha-D-galactose (MNXM1104754)
Not balanced or not checked.

The same reaction in each source database:
- ModelSEED rxn39561: UDP-galactose + Globoside = UDP + Galactosylgloboside
